isobavachalcone
Rattus norvegicus, Comparative Toxicogenomics Database, MeSH C468754

Isobavachalcone results in decreased activity of protein:
- Cyp2e1, CYP3A4 (PMID 31870919)

Interactions in context:
- isobavachalcone inhibits the reaction [[CYP2E1 protein results in increased metabolism of 4-nitrophenol] which results in increased chemical synthesis of 4-nitrocatechol] (PMID 31870919)
- isobavachalcone inhibits the reaction [[CYP3A4 protein results in increased metabolism of Testosterone] which results in increased chemical synthesis of 6 beta-hydroxytestosterone] (PMID 31870919)
